pivaloyl-[ACP domain within AprA PKS] (cpd48880) in ModelSEED biochemistry

formula C19H34N3O9PR2S, charge 0; SMILES *[NH2+][C@@H](COP(=O)([O-])OCC(C)(C)[C@@H](O)C(=O)NCCC(=O)NCCSC(=O)C(C)(C)C)C(*)=O

MetaCyc Pivaloyl-AprA

Formed in:
- S-Adenosyl-L-methionine + 2,2-dimethylmalonyl-[ACP domain within AprA PKS] <=> CO2 + S-Adenosyl-homocysteine + pivaloyl-[ACP domain within AprA PKS] (rxn57472)
Consumed in:
- NADPH + 2 H+ + Malonyl-CoA + a holo ACPI domain within [AprB PKS] + pivaloyl-[ACP domain within AprA PKS] <=> NADP + CoA + CO2 + (3S)-3-hydroxy-4,4-dimethylbutanoyl-[ACPI domain within AprB PKS] + a holo ACP domain within [AprA PKS] (rxn57753)